Organism: Narcissus pseudonarcissus (Daffodil)

Member: Lycopene beta cyclase, chloroplastic/chromoplastic, gene LCY1, UniProt Q40424, EC 5.5.1.19
  a carotenoid psi-end derivative = a carotenoid beta-end derivative [RHEA:55620]
  Location: Plastid, chloroplast. Plastid, chromoplast. Plastid, chromoplast membrane. Plastid, chloroplast membrane

Pathway: beta-carotene biosynthesis (carotenoid biosynthesis) in Narcissus pseudonarcissus (Daffodil).
